A KEGG ortholog group

Pathways
* Calcium signaling pathway (map04020)
* Cellular senescence (map04218)
* NOD-like receptor signaling pathway (map04621)
* Alzheimer disease (map05010)
* Parkinson disease (map05012)
* Amyotrophic lateral sclerosis (map05014)
* Spinocerebellar ataxia (map05017)
* Prion disease (map05020)
* Pathways of neurodegeneration - multiple diseases (map05022)

Functional classification
* KEGG Orthology (KO) > Brite Hierarchies > Protein families: genetic information processing > Mitochondrial biogenesis
* KEGG Orthology (KO) > Brite Hierarchies > Protein families: signaling and cellular processes > Transporters
* Mitochondrial biogenesis > Mitochondrial protein import machinery > Inner mambrane > Mitochondrial calcium uniporter complex
* Transporters > Other transporters > Pores ion channels

The ortholog described above: calcium uniporter protein, mitochondrial
KEGG ortholog K20858
Symbol: MCU

Genes in model organisms
* Homo sapiens (human): MCU
* Mus musculus (house mouse): Mcu
* Drosophila melanogaster (fruit fly): MCU
* Caenorhabditis elegans (nematode): mcu-1
* Arabidopsis thaliana (thale cress): AT1G09575, AT1G57610, AT2G23790, AT4G36820, AT5G42610, AT5G66650
* Rattus norvegicus (rat): Mcu
* Danio rerio (zebrafish): mcu
* Oryza sativa japonica (Japanese rice): 4327489, 4332162, 4349038, 4349639, 4351363

Cross-references
* GO: 0005262 0015292
* TC: 1.A.77.1

References
* Baughman JM et al. Integrative genomics identifies MCU as an essential component of the mitochondrial calcium uniporter. Nature 476:341-5 (2011) doi:10.1038/nature10234
* De Stefani D et al. A forty-kilodalton protein of the inner membrane is the mitochondrial calcium uniporter. Nature 476:336-40 (2011) doi:10.1038/nature10230
